Organism: Homo sapiens
Source: miRTarBase
Content: experimentally tested microRNA to target interactions; genes are those of the organism named

Weak evidence from HITS-CLIP, PMID 19536157 (4):
ATP6V1A, CLDN1, DTX4, MAPK1

Weak evidence from HITS-CLIP, PMID 21572407 (1):
IGF1R

Weak evidence from HITS-CLIP, PMID 23313552 (2):
CBX2, POTED

Weak evidence from HITS-CLIP, PMID 23824327 (18):
BPNT2 IFFO2 SCO1 BMP5 GOT1 ATP1A3 TIPRL NPTX1 PAG1 WT1 TNS3 ETS1 TWIST1 RANBP2 SH3PXD2A TP53 TRAPPC2 WNT9A

Weak evidence from HITS-CLIP, PMID 24906430 (3):
- CLASP1 (cytoplasmic linker associated protein 1)
- SEMA6D (semaphorin 6D)
- PPIC (peptidylprolyl isomerase C)

Weak evidence from HITS-CLIP, PMID 27418678 (1):
ZNF774

Weak evidence from HITS-CLIP, PMID 28735896 (1):
IFIT3

Weak evidence from PAR-CLIP, PMID 20371350 (3):
- PRIM1 (DNA primase subunit 1)
- RIPK4 (receptor interacting serine/threonine kinase 4)
- SLC35D4 (solute carrier family 35 member D4)

Weak evidence from PAR-CLIP, PMID 21572407 (8):
HSP90AB1, U2SURP, HOXA5, RAB39B, PSMD7, INCENP, EXT1, PLS1

Weak evidence from PAR-CLIP, PMID 22012620 (8):
- G3BP1 (G3BP stress granule assembly factor 1)
- GIMAP6 (GTPase, IMAP family member 6)
- HOXA13 (homeobox A13)
- HSPA2 (heat shock protein family A (Hsp70) member 2)
- INIP (INTS3 and NABP interacting protein)
- TNFRSF10D (TNF receptor superfamily member 10d)
- TRIM4 (tripartite motif containing 4)
- ZNF223 (zinc finger protein 223)

Weak evidence from PAR-CLIP, PMID 23446348 (1):
RSBN1

Weak evidence from PAR-CLIP, PMID 23592263 (4):
- DDX4 (DEAD-box helicase 4)
- TBL1XR1 (TBL1X/Y related 1)
- TFDP1 (transcription factor Dp-1)
- TM4SF1 (transmembrane 4 L six family member 1)

Weak evidence from PAR-CLIP, PMID 23708386 (2):
- KRTAP4-9 (keratin associated protein 4-9)
- TOM1L2 (target of myb1 like 2 membrane trafficking protein)

Weak evidence from PAR-CLIP, PMID 24398324 (3):
BTG2 THBS1 ZNF106

Weak evidence from PAR-CLIP, PMID 27292025 (1):
- POFUT2 (protein O-fucosyltransferase 2)

microRNA: hsa-miR-5003-5p
